EC 5.3.99.5: thromboxane-A synthase (BRENDA) (part 2 of 3)
Reaction: (5Z,13E)-(15S)-9alpha,11alpha-epidioxy-15-hydroxyprosta-5,13-dienoate = (5Z,13E)-(15S)-9alpha,11alpha-epoxy-15-hydroxythromboxa-5,13-dienoate
Inhibitors (-) in Homo sapiens: (5E)-6-(3-(2-cyano-3-cyclopropyl-guanidino)phenyl)-6-(3-pyridyl)hex-5-enoic acid (0.00038 mM, 50% inhibition) [Soyka 1999]; (5E)-6-(3-(2-cyano-3-isopropyl)guanidinophenyl)-6-(3-pyridyl)hex-5-enoic acid (0.000024 mM, 50% inhibition) [Soyka 1999]; (5E)-6-(3-(2-cyano-3-methyl)guanidinophenyl)-6-(3-pyridyl)hex-5-enoic acid (0.00025 mM, 50% inhibition) [Soyka 1999]; (5E)-6-(3-(2-cyano-3-tert-butyl-guanidino)phenyl)-6-(3-pyridyl)hex-5-enoic acid (0.000004 mM, 50% inhibition) [Soyka 1999]; (5E)-6-(4-(2-cyano-3-cyclopentyl-guanidino)phenyl)-6-(3-pyridyl)hex-5-enoic acid (0.00018 mM, 50% inhibition) [Soyka 1999]; (5E)-6-(4-(2-cyano-3-cyclopropyl-guanidino)phenyl)-6-(3-pyridyl)hex-5-enoic acid (0.0039 mM, 50% inhibition) [Soyka 1999]; 5E-6-(3-cyanoguanidino)phenyl-6-(3-pyridyl)hex-5-enoic acid (0.00043 mM, 50% inhibition) [Soyka 1999]; ridogrel (0.000004 mM, 50% inhibition) [Soyka 1999]; samixogrel (0.000004 mM, 50% inhibition) [Soyka 1999]; 1-[2-(4,5,6,7-tetrahydrobenzo[b]furan-4-yl)ethyl]-1H-imidazole (0.001 mM, 50% inhibition) [Jacobs 2000]; 1-[2-(4,5,6,7-tetrahydrobenzo[b]furan-4-ylidene)ethyl]-1H-imidazole (E isomer, 0.00355 mM, 50% inhibition; Z isomer, 0.0041 mM, 50% inhibition) [Jacobs 2000]; 1-[2-(4,5,6,7-tetrahydrobenzo[b]thiophen-4-yl)ethyl]-1H-imidazole (0.0012 mM, 50% inhibition) [Jacobs 2000]; 1-[2-(4,5,6,7-tetrahydrobenzo[b]thiophen-4-ylidene)ethyl]-1H-imidazole (E isomer, 0.0017 mM, 50% inhibition; Z isomer, 0.0013 mM, 50% inhibition) [Jacobs 2000]; 1-[2-(benzo[b]thiophen-4-yl)ethyl]-1H-imidazole (0.0053 mM, 50% inhibition) [Jacobs 2000]; 5-[2-(imidazol-1-yl)-ethyl]-5,6,7,8-tetrahydroquinoline (0.00063 mM, 50% inhibition) [Jacobs 2000]; 5-[2-(imidazol-1-yl)ethyl]-1,2,3,4-tetrahydronaphthalene (0.0034 mM, 50% inhibition) [Jacobs 2000]; 5-[2-(imidazol-1-yl)ethyl]-7,8-dihydroquinoline (0.00029 mM, 50% inhibition) [Jacobs 2000]; 5-[2-(imidazol-1-yl)ethyl]quinoline (0.0012 mM, 50% inhibition) [Jacobs 2000]; 5-[3-(imidazol-1-yl)-propyl]-5,6,7,8-tetrahydroquinoline (0.0023 mM, 50% inhibition) [Jacobs 2000]; 5-[3-(imidazol-1-yl)-propyl]-7,8-dihydroquinoline (0.00068 mM, 50% inhibition) [Jacobs 2000]; 5-[imidazol-1-yl-methyl]-5,6,7,8-tetrahydroquinoline (0.002 mM, 50% inhibition) [Jacobs 2000]; 5-[imidazol-1-yl-methyl]-7,8-dihydroquinoline (0.0015 mM, 50% inhibition) [Jacobs 2000]; 7-[(imidazol-1-yl)methyl]isoquinoline (0.0054 mM, 50% inhibition) [Jacobs 2000]; indomethacin (0.000017 mM, 50% inhibition of PGE2 formation, 0.000013 mM, 50% inhibition of 12-HHT formation) [Jacobs 2000]
Inhibitors (-) in Homo sapiens: furegrelate (0.01 mM, 68% inhibition) [Dogne 2001]; N-isopropyl-N'-[2-(3'-methylphenylamino)-5-nitrobenzenesulfonyl]urea (0.001 mM, 95% inhibition) [Dogne 2001]; (+)-5-(2-imidazole-1-ethyloxy)-1-indan-carboxylic acid (trivial name camonagrel) [Villalobos 2003]; dazoxiben [Villalobos 2003]; carboxyheptyl imidazole (10 microM, concentration of thromboxane B2 in culture supernatants: reduction of thromboxane B2 in prostate cancer cells PC-3 from 1295 pg/ml to 685 pg/ml, reduction of thromboxane B2 in erythroleukemia cells HEL from 580 pg/ml to 292 pg/ml. In PC-3 cell lysates reduction of thromboxane B2 level by 86%) [Nie 2004]; furegrelate (cultures treated with show a reduced time-dependent increase in cell number compared with vehicle-treated cells. Addition to the growth medium results in reduction in cell invasion and reduction in cell migration.) [Moussa 2005]; ozagrel (cultures treated with show a reduced time-dependent increase in cell number compared with vehicle-treated cells. Addition to the growth medium results in reduction in cell invasion and reduction in cell migration.) [Moussa 2005]; linoleic acid (significant inhibition of cyclooxygenase/thromboxane synthase activity, determined by TXB2 production with an ELISA-based assay) [Stachowska 2004]; linolelaidic acid (significant inhibition of cyclooxygenase/thromboxane synthase activity, determined by TXB2 production with an ELISA-based assay) [Stachowska 2004]; BM 567 (i.e. 2-(cyclohexylamino)-5-nitro-N-[(pentylamino)carbonyl]-benzenesulfonamide, 10 microM, a specific inhibitor for thromboxane synthase, decrease the acitivity 2.1fold before diosgenin treatment) [Cailleteau 2008]; Chlorella powder (the potent inhibition of cyclooxygenase-2 and thromboxane synthase contribute to the purported anti-inflmammatory and anti-thrombotic effect of Chlorella. This might be exploited for the prevention or treatment of several serious pathologies, including inflammatory diseases, immune and cancer) [Cheng 2008]; ozagrel [Cathcart 2010, Cathcart 2011]; 1-Benzylimidazole (special inhibitor of TXS) [Leung 2009]; furegrelate [Gabrielsen 2010]; furegrelate (specific inhibitor of thromboxane synthase, i.e. sodium 5-(3-pyridinylmethyl) benzofuran-2-carboxylate) [Schauff 2009]; furegrelate (specific inhibitor of TXSA) [Schmidt 2010]; clotrimazole (as a heme ligand, molecular dynamics simulations of clotrimazole and 2-p-toluidinylnaphthalene-6-sulfonic acid-docking enzyme) [Chao 2013]; dazoxiben (competitive inhibitor) [Sathler 2014]
Inhibitors (-) in Homo sapiens: ozagrel (competitive inhibitor) [Sathler 2014]
Ki in Homo sapiens: 0.1 mM for 12L-Hydroperoxy-5,8,10,14-eicosatetraenoic acid [Hammarstroem 1977]; for Chlorella powder (3.32 microg/ml, tested in an in vitro assay system) [Cheng 2008]
KM in Homo sapiens: 0.022 mM for prostaglandin H2 [Hecker 1987a]; 0.023 mM for prostaglandin G2 (prostaglandin H3) [Hecker 1987a]; 0.024 mM for Prostaglandin H1 [Hecker 1987a]; 0.01 mM for prostaglandin H2 [Nusing 1990]; 0.004 mM for prostaglandin H2 [Orlandi 1994]; 0.0207 mM for prostaglandin H2 [Jones 1990]; 0.02 mM for (5Z,13E)-(15S)-9alpha,11alpha-epidioxy-15-hydroxyprosta-5,13-dienoate (23°C, pH 7.5) [Hsu 1999]; 0.021 mM for (5Z,13E)-(15S)-9alpha,11alpha-epidioxy-15-hydroxyprosta-5,13-dienoate (recombinant TXAS) [Wang 2001]; 0.022 mM for (5Z,13E)-(15S)-9alpha,11alpha-epidioxy-15-hydroxyprosta-5,13-dienoate (native TXAS) [Wang 2001]; 0.071 mM for 15-hydroperoxyeicosatetraenoic acid (pH 7.5, 23°C, heterolytic cleavage) [Yeh 2007]; 0.087 mM for 15-hydroperoxyeicosatetraenoic acid (pH 7.5, 23°C, homolytic cleavage) [Yeh 2007]
kcat in Homo sapiens: 20.4 s-1 for prostaglandin H3 [Hecker 1987a]; 26.7 s-1 for prostaglandin H2 [Hecker 1987a]; 28.2 s-1 for prostaglandin G2 [Hecker 1987a]; 59.4 s-1 for prostaglandin H3 [Hecker 1987a]; 27.1 s-1 for prostaglandin H2 [Haurand 1985]; 0.017 s-1 for (5Z,13E)-(15S)-9alpha,11alpha-epidioxy-15-hydroxyprosta-5,13-dienoate (recombinant TXAS) [Wang 2001]
Specific activity in Homo sapiens: 0.259 µmol/min/mg [Hall 1986]; 24.1 µmol/min/mg [Haurand 1985]; 1.15 µmol/min/mg [Ullrich 1983]; 0.255 µmol/min/mg [Nusing 1990]; 2.95 µmol/min/mg (recombinant TXAS) [Hsu 1999]; accumulation of thromboxane B2 in the culture supernatants of prostate cancer cells PC-3 1295 pg/ml compared with 580 pg/ml in supernatants from erythroleukemia cells HEL and 30 pg/ml from prostate cancer cells DU145. In cell lysates from PC-3 cells 22.5 pg thromboxane B2 per million cells, in cell lysates from prostate cancer cells DU145 0.475 pg per million cells [Nie 2004]
Function in Homo sapiens: malfunction (inhibition of thromboxane synthase induces lung cancer cell death via increasing the nuclear p27) [Leung 2009]; the adaptive active site in the enzyme might be capable of binding multiple ligands simultaneously because of its large size and flexibility. Ligand and substrate binding structure, competitive binding experiments with Nile Red, a fluorescence dye, and 2-p-toluidinylnaphthalene-6-sulfonic acid, and the computer-simulated TXAS structure with clotrimazole as a heme ligand, molecular dynamics simulations of clotrimazole and 2-p-toluidinylnaphthalene-6-sulfonic acid-docking enzyme, overview [Chao 2013]; role of membranes in modulating the thermodynamics and kinetics of enzyme substrate binding, redox potential of enzyme incorporated into lipid bilayers of nanodiscs, overview. Binding of substrate to the enzyme can induce conformational changes in the protein that block small-molecule ligand egress [Das 2014]; physiological function (the enzyme is a membrane-associated cytochrome P450 that metabolizes the cyclooxygenase product prostaglandin into thromboxane A2, a potent inducer of vasoconstriction and platelet aggregation) [Das 2014]; malfunction (enzyme inhibition induces cell death in vitro. Selective TXS inhibition significantly reduces tumour cell growth and increases apoptosis, while TXS overexpression stimulates cell proliferation and invasiveness, and is protective against apoptosis, quantification of multi-parameter apoptosis signalling, overview) [Cathcart 2011]; physiological function (thromboxane synthase metabolises prostaglandin H2 into thromboxanes, which are biologically active on cancer cells. TXS overexpression occurs in a range of cancers, and associated with a poor prognosis, although in non-small lung cancer cells, no significant correlation with patient survival is observed) [Cathcart 2011]
Expression in Homo sapiens: up-regulated (smokers tend to express more TxAS than nonsmokers) [Vila 2010]; up-regulated (an overall increase in TXS expression is observed in tumor tissues relative to normal, increased TXS expression at mRNA level is reported in renal cell carcinoma, breast carcinoma, prostate cancer and uterine cancer when compared with matched normal tissues) [Cathcart 2010]; inhibition of platelet TXA2 generation (acetylsalicylic acid), lowering of cholesterol (statins), inhibition of platelet aggregation (clopidogrel), or promoting vasodilatation (dipyridamole) has no effect on TXAS mRNA expression levels [Gabrielsen 2010]; up-regulated (TXAS increases in atherosclerotic lesions of patients with recent symptoms of thrombotic events) [Gabrielsen 2010]; up-regulated (TXSA is upregulated in human glial tumors) [Schmidt 2010]; up-regulated (TNF-alpha, U46619 and 8-isoprostane F2alpha and hypoxia all augment TXAS protein expression. NADPH oxidase-1 (but not NADPH oxidase-4) gene silencing, as well as picotamide and iloprost inhibit the increase in TXAS expression and activity) [Muzaffar 2011]
Localisation in Homo sapiens: microsome [Haurand 1985, Hammarstroem 1979, Tai 1978, Diczfalusy 1977a, Diczfalusy 1977b, Hammarstroem 1977, Sun 1977, Dickinson 1997, Nusing 1990, Jones 1990, Haurand 1992, Wade 1997]; endoplasmic reticulum [Hsu 2000, Wang 2001]; endoplasmic reticulum lumen [Genevieve 2008]; membrane (intrinsic protein) [Genevieve 2008]; endoplasmic reticulum membrane (associated) [Das 2014]
Source tissue in Homo sapiens: platelet [Hecker 1987a, Hall 1986, Haurand 1985, Hecker 1987b, Gorman 1983, Ullrich 1983, Hammarstroem 1980, Hammarstroem 1979, Tai 1978, Diczfalusy 1977a, Diczfalusy 1977b, Hammarstroem 1977, Sun 1977, Ledergerber 1995, Lee 1995, Dickinson 1997, Ksander 1994, Nusing 1990, Jones 1990, Haurand 1992, Wade 1997]; adrenal gland [Ullrich 1994]; bile duct (low activity) [Ullrich 1994]; brain [Ullrich 1994]; colon [Ullrich 1994]; fibroblast (low activity) [Ullrich 1994]; gall bladder (low activity) [Ullrich 1994]; heart (low activity) [Ullrich 1994]; HL-60 cell (low activity) [Ullrich 1994]; kidney [Ullrich 1994]; liver [Ullrich 1994]; lung [Ullrich 1994, Haurand 1992]; lymph node [Ullrich 1994]; monocyte [Ullrich 1994, Orlandi 1994]; spleen [Ullrich 1994]; U-937 cell (low activity) [Ullrich 1994]; erythroleukemia cell [Miyata 1994, Cailleteau 2008]; bladder (bladder cancer cell lines T24 and TCC-SUP) [Moussa 2005]; carcinoma cell (colorectal carcinoma) [Sakai 2006]; HT-29 cell [Sakai 2006]; T-84 cell [Sakai 2006]; WiDr cell [Sakai 2006]; HEL cell (human erythroleukemia cells) [Cailleteau 2008]; blood platelet [Vila 2010]; A-549 cell [Cathcart 2010]; breast carcinoma cell [Cathcart 2010]; colorectal cancer cell [Cathcart 2010]; lung (in normal lung tissue, TXS is moderately expressed in bronchial epithelial cells and weakly expressed in vascular smooth muscle cells) [Cathcart 2010]; lung cancer cell [Cathcart 2010, Leung 2009]; non-small cell lung cancer cell [Cathcart 2010, Leung 2009]; papillary thyroid carcinoma cell [Cathcart 2010]; prostate cancer cell [Cathcart 2010]; renal carcinoma cell [Cathcart 2010]; urinary bladder cancer cell [Cathcart 2010]; uterine cancer cell [Cathcart 2010]; DMS-114 cell [Leung 2009]; NCI-H23 cell [Leung 2009]; small cell lung carcinoma cell [Leung 2009]; aorta (TXAS is expressed in the atherosclerotic lesion, associated with increased inflammatory cells, in particular M2 polarized macrophages) [Gabrielsen 2010]; glioma cell [Schauff 2009]; U-87MG cell [Schauff 2009, Schmidt 2010]; glioblastoma cell [Schmidt 2010]; vascular smooth muscle cell [Muzaffar 2011]; A-549 cell (an adenocarcinoma cell line) [Cathcart 2011]; non-small cell lung cancer cell (adenocarcinomas and squamous cell carcinomas, enzyme expression profile, overview. Enzyme expression is higher in adenocarcinoma and female patients) [Cathcart 2011]; SK-MES-1 cell (a squamous cell carcinoma cell line) [Cathcart 2011]
Variants in Homo sapiens: A408L (42% of wild-type activity) [Hsu 2000]; A415V (82% of wild-type activity) [Hsu 2000]; C480H (no activity) [Hsu 2000]; C480S (no activity) [Hsu 2000]; C480Y (no activity) [Hsu 2000]; E134D (35% of wild-type activity) [Hsu 2000]; E135D (123% of wild-type activity) [Hsu 2000]; E414D (39% of wild-type activity) [Hsu 2000]; F409Y (42% of wild-type activity) [Hsu 2000]; F411Y (38% of wild-type activity) [Hsu 2000]; N110I (no activity) [Hsu 2000]; R137A (2% of wild-type activity) [Hsu 2000]; R137K (5% of wild-type activity) [Hsu 2000]; R410G (46% of wild-type activity) [Hsu 2000]; R413K (1% of wild-type activity) [Hsu 2000]; R478A (no activity) [Hsu 2000]; T412S (41% of wild-type activity) [Hsu 2000]; V136A (69% of wild-type activity) [Hsu 2000]; W133F (2% of wild-type activity) [Hsu 2000]; L488P (in alpha-helix, indroducing a coil in the secondary structure, crucial for enzyme activity) [Genevieve 2008]; L83P (in beta-sheet, indroducing a coil in the secondary structure, crucial for enzyme activity) [Genevieve 2008]; Q482W (changing an aliphatic amino acid with low steric hindrance into an aromatic amino acid with high steric hindrance in the vicinitx of the catalytic site, modifying the interaction of the enzyme-substarte complex, crucial for enzyme activity) [Genevieve 2008]; R431E (decreased enzyme activity, 1% residual activity) [Genevieve 2008]; R431K (decreased enzyme activity, 1% residual activity) [Genevieve 2008]; W133F (site-directed mutagenesis, ligand binding analysis compared to the wild-type enzyme) [Chao 2013]; W203F (site-directed mutagenesis, ligand binding analysis compared to the wild-type enzyme) [Chao 2013]; W31F (site-directed mutagenesis, ligand binding analysis compared to the wild-type enzyme) [Chao 2013]; W31F/W65F/W133F/W203F/W466F (site-directed mutagenesis, ligand binding analysis compared to the wild-type enzyme) [Chao 2013]; W466F (site-directed mutagenesis, ligand binding analysis compared to the wild-type enzyme) [Chao 2013]; W65F (site-directed mutagenesis, ligand binding analysis compared to the wild-type enzyme) [Chao 2013]
Subunits in Homo sapiens: x * 58800, SDS-PAGE [Haurand 1985]; monomer (x * 58000, SDS-PAGE) [Nusing 1990]; x * 58000, SDS-PAGE [Muzaffar 2011]; enzyme structure molecular homology modeling using the crystal structure of human microsomal CYP3A4, PDB entry 1TQN, as the template structure [Chao 2013]
Molecular weight in Homo sapiens: 58800 Da (x * 58800, SDS-PAGE) [Haurand 1985]; 58000 Da (gel filtration) [Nusing 1990]; 60000 Da (transmembrane TXAS, considered to be an atypical memeber of the cytochrome P450 superfamily as lacks its minooxygenase activity) [Genevieve 2008]; 60000 Da (SDS-PAGE) [Cathcart 2010]; 58000 Da (x * 58000, SDS-PAGE) [Muzaffar 2011]
pH optimum in Homo sapiens: 7.4 (broad) [Hecker 1987a]
pH range in Homo sapiens: 5-8.5 (very little pH-dependence between pH 5-8.5, above pH 9.0 the reaction is significantly depressed) [Sun 1977]
Temperature range in Homo sapiens: 20-37 °C (activity at 37°C is not significantly higher than at 20°C) [Hecker 1987a]
pH stability in Homo sapiens: 4.5 (unstable below) [Haurand 1992]
Stability in Homo sapiens: immobilized enzyme is inactivated at pH 3.0 [Hall 1986]
Cloning in Homo sapiens: characterization of the gene TBXAX1 encoding thromboxane synthase [Miyata 1994]; expression in Escherichia coli [Hsu 2000, Chen 2003, Wang 2001]; overexpression in Escherichia coli [Hsu 1999]; expression of wild-type and mutant C-terminally His4-tagged enzyme replacing the first 28 amino acid residues in the N-terminal transmembrane domain with the hydrophilic sequence MAKKTSS for TXAS cDNA in Escherichia coli strain BL21/(DE3)pLys [Chao 2013]; expression of C-terminally His-tagged enzyme replacing the first 29 amino acid residues in the N-terminal transmembrane domain with the hydrophilic sequence MAKKTSS for TXAS cDNA in Escherichia coli strain DH5alpha [Das 2014]; stable overexpression of thromboxane synthase in SKMES-1 cells [Cathcart 2011]
Purification in Homo sapiens: partial [Hall 1986, Hammarstroem 1979]; one-step immunoaffinity purification [Nusing 1990]; recombinant TXAS [Hsu 2000, Chen 2003]; recombinant TXAS, Ni-NTA, column, DEAE-column, Octyl-column [Hsu 1999]; recombinant His-tagged TXAS [Wang 2001]; intrinsic membrane protein, detergent treatment is necessary [Genevieve 2008]; recombinant wild-type and mutant C-terminally His4-tagged modified enzyme from Escherichia coli strain BL21/(DE3)pLys by nickel affinity and hydroxyapatite chromatography [Chao 2013]; recombinant C-terminally His-tagged modified enzyme from Escherichia coli strain DH5alpha by nickel affinity chromatography [Das 2014]
Application in Homo sapiens: medicine (thromboxane A2 may somehow mediate coughing induced by the angiotensin converting enzyme inhibitors. Patients on angiotensin converting enzyme inhibitors who develop cough may benefit from thromboxane A2 synthetase inhibitors) [Umemura 1997]; pharmacology (development of a screening assay for the in vitro evaluation of thromboxane A2 synthase inhibitors. Inhibitors of thromboxane synthase are regarded as potentially useful agents in the treatment of cardiovascular diseases and in the prevention of tumor cell metastases) [Ledergerber 1995]; medicine (improvement of the renal function with the selective thromboxane A2 synthetase inhibitor (+/-)-6-(1-imidazolylmethyl)-5,6,7,8-tetrahydronaphthalene-2-carboxylic acid hydrochloride hemihydrate) [Yoshida 1997]; medicine (the thromboxane A2 synthetase inhibitor/thromboxane A2-receptor antagonist (5Z)-6-[(2S,4R)-4-(4-chlorophenylsulfonylamino)-1-(3-pyridylmethyl)-2-pyrrolidinyl]-5-hexenoic acid hydrochloride may be of clinical relevance for the prevention or treatment of th) [Uematsu 1996]; medicine (possible role in the regulation of prostate cancer cell migration) [Nie 2004]; medicine (TXAS mRNA expression was found to be an independent prognostic marker for patients with bladder cancer) [Moussa 2005]; medicine (thromboxane-A synthase protein is consistently upregulated in the cancer tissues from patients with colorectal carcinoma and also highly expressed in colonic cancer cell lines. Depletion of enzyme protein by antisense oligonucleotide inhibits proliferation of cancer cells) [Sakai 2006]; medicine (TBXAS1 gene polymorphisms are a marker for development of cerebral infarction, especially small-artery occlusion type in Korean population) [Park 2009]; medicine (the targeted inhibition of TXSA activity improves the efficiency of conventional alkylation chemotherapy in vivo) [Schmidt 2010]
Names used in Homo sapiens: TXAS [Hsu 2000, Chen 2003, Hsu 1999, Wang 2001, Moussa 2005, Genevieve 2008, Vila 2010, Gabrielsen 2010, Muzaffar 2011, Chao 2013, Sathler 2014]; TXA2 synthase [Hsu 1999, Dogne 2001]; TxSI [Soyka 1999]; TXS [Villalobos 2003, Nie 2004, Cailleteau 2008, Cathcart 2010, Leung 2009, Cathcart 2011]; thromboxane synthase [Cailleteau 2008, Cheng 2008, Genevieve 2008, Leung 2009, Gabrielsen 2010, Schauff 2009, Schmidt 2010, Chao 2013, Das 2014, Cathcart 2011, Sathler 2014]; TBXAS1 [Genevieve 2008, Park 2009]; thromboxane A-synthase [Vila 2010]; TxA-synthase [Vila 2010]; thromboxane A2 synthase [Cathcart 2010, Muzaffar 2011, Chao 2013]; thromboxane A synthase 1 [Park 2009]; thromboxane A2 synthase 1 [Park 2009]; TXSA [Schauff 2009, Schmidt 2010]; CYP5A1 [Das 2014]

References:
[Hecker 1987a] Hecker, M.; Haurand, M.; Ullrich, V.; Diczfalusy, U.; Hammarström, S. Products, kinetics, and substrate specificity of homogeneous thromboxane synthase from human platelets: development of a novel enzyme assay (1987), Arch. Biochem. Biophys., 254, 124-135.
[Hall 1986] Hall, E.R.; Tuan, W.; Venton, D.L. Production of platelet thromboxane A2 inactivates purified human platelet thromboxane synthase (1986), Biochem. J., 233, 637-641.
[Haurand 1985] Haurand, M.; Ullrich, V. Isolation and characterization of thromboxane synthase from human platelets as a cytochrome P-450 enzyme (1985), J. Biol. Chem., 260, 15059-15067.
[Hecker 1987b] Hecker, M.; Baader, W.J.; Weber, P.; Ullrich, V. Thromboxane synthase catalyses hydroxylations of prostaglandin H2 analogs in the presence of iodosylbenzene (1987), Eur. J. Biochem., 169, 563-569.
[Gorman 1983] Gorman, R.R. Biology and biochemistry of thromboxane synthetase inhibitors (1983), Adv. Prostaglandin Thromboxane Leukot. Res., 11, 235-240.
[Ullrich 1983] Ullrich, V.; Haurand, M. Thromboxane synthase as a cytochrome P450 enzyme (1983), Adv. Prostaglandin Thromboxane Leukot. Res., 11, 105-110.
[Hammarstroem 1980] Hammarstroem, S. Enzymatic synthesis of 15-hydroperoxythromboxane A2 and 12-hydroperoxy-5,8,10-heptadecatrienoic acid (1980), J. Biol. Chem., 255, 518-521.
[Hammarstroem 1979] Hammarstroem, S.; Diczfalusy, U. Inhibition and properties of thromboxane synthetase (1979), Adv. Inflamm. Res., 1, 431-438.
[Tai 1978] Tai, H.H.; Yuan, B. On the inhibitory potency of imidazole and its derivatives on thromboxane synthetase (1978), Biochem. Biophys. Res. Commun., 80, 236-242.
[Diczfalusy 1977a] Diczfalusy, U.; Falardeau, P.; Hammarström, S. Conversion of prostaglandin endoperoxides to C17-hydroxy acids catalyzed by human platelet thromboxane synthase (1977), FEBS Lett., 84, 271-274.
[Diczfalusy 1977b] Diczfalusy, U.; Hammarström, S. Inhibitors of thromboxane synthase in human platelets (1977), FEBS Lett., 82, 107-110.
[Hammarstroem 1977] Hammarstroem, S.; Falardeau, P. Resolution of prostaglandin synthase and thromboxane synthase of human platelets (1977), Proc. Natl. Acad. Sci. USA, 74, 3691-3695.
[Sun 1977] Sun, F.F. Biosynthesis of thromboxanes in human platelets. I. Characterization and assay of thromboxane synthetase (1977), Biochem. Biophys. Res. Commun., 74, 1432-1440.
[Ullrich 1994] Ullrich, V.; Nusing, R. Thromboxane synthase. From isolation to function (1994), Stroke, 21, IV134-IV138.
[Umemura 1997] Umemura, K.; Nakashima, M.; Saruta, T. Thromboxane A2 synthetase inhibition suppresses cough induced by angiotensin converting enzyme inhibitors (1997), Life Sci., 60, 1583-1588.
[Ledergerber 1995] Ledergerber, D.; Hartmann, R.W. Development of a screening assay for the in vitro evaluation of the thromboxane A2 synthase inhibitors (1995), J. Enzyme Inhib., 9, 253-261.
[Yoshida 1997] Yoshida, T.; Kameda, H.; Masashi, A.; Homma, M.; Ikeda, Y. Improvement of renal function with selective thromboxane A2 synthetase inhibitor, DP-1904 in Lupus nephritis (1997), Adv. Exp. Med. Biol., 433, 113-117.
[Miyata 1994] Miyata, A.; Yokoyama, C.; Ihara, H.; Bandoh, S.; Takeda, O.; Takahashi, E.I.; Tanabe, T. Characterization of the human gene (TBXAS1) encoding thromboxane synthase (1994), Eur. J. Biochem., 224, 273-279.
[Lee 1995] Lee, S.J.; Konishi, Y.; Yu, D.T.; Miskowski, T.A.; Riviello, C.M.; Macina, O.T.; Frierson, M.R.; Kondo, K.; Sugitani, M.; Suvar, J.C.; Blazejewski, K.M. Discovery of potent cyclic GMP phosphodiesterase inhibitors. 2-Pyridyl- and 2-imidazolylquinazolines possessing cyclic GMP phosphodiesterase and thromboxane synthesis inhibitory activities (1995), J. Med. Chem., 38, 3547-3557.
[Dickinson 1997] Dickinson, R.P.; Dack, K.N.; Long, C.J.; Steele, J. Thromboxane modulating agents. 3. 1H-Imidazol-1-ylalkyl- and 3-pyridinylalkyl-substituted 3-[2-[(arylsulfonyl)amino]ethyl]benzenepropanoic acid derivatives as dual thromboxane synthase inhibitor/thromboxane receptor antagonists (1997), J. Med. Chem., 40, 3442-3452.
[Ksander 1994] Ksander, G.M.; Erion, M.; Yuan, A.M.; Diefenbacher, C.G.; El-Chebabi, L.; Cote, D.; Levens, N. Dual angiotensin converting enzyme/thromboxane synthase inhibitors (1994), J. Med. Chem., 37, 1823-1832.
[Nusing 1990] Nusing, R.; Schneider-Voss, S.; Ullrich, V. Immunoaffinity purification of human thromboxane synthase (1990), Arch. Biochem. Biophys., 280, 325-330.
[Orlandi 1994] Orlandi, M.; Bartolini, G.; Belletti, B.; Spisni, E.; Tomasi, V. Thromboxane A2 synthase activity in platelet free human monocytes (1994), Biochim. Biophys. Acta, 1215, 285-290.
[Uematsu 1996] Uematsu, T.; Kosuge, K.; Umemura, M.; Nakano, M.; Terakawa, M.; Nakashima, M. Pharmacokinetic and pharmacodynamic properties of FK070(KDI-792), a novel thromboxane receptor antagonist/thromboxane synthetase inhibitor, after single and multiple oral administrations to healthy volunteers (1996), J. Pharm. Pharmacol., 48, 380-385.
[Jones 1990] Jones, D.A.; Fitzpatrick, F.A. "Suicide" inactivation of thromboxane A2 synthase. Characteristics of mechanism-based inactivation with isolated enzyme and intact platelets (1990), J. Biol. Chem., 265, 20166-20171.
[Haurand 1992] Haurand, M.; Ullrich, V. Thromboxane synthase and prostacyclin synthase as P-450 enzymes with regard to the mechanisms of PGI2 and TXA2 biosynthesis (1992), Front. Biotransform., 6, 183-199.
[Wade 1997] Wade, M.L.; Fitzpatrick, F.A. Nitric oxide modulates the activity of the hemoproteins prostaglandin I2 synthase and thromboxane A2 synthase (1997), Arch. Biochem. Biophys., 347, 174-180.
[Hsu 2000] Hsu, P.Y.; Tsai, A.L.; Wang, L.H. Identification of thromboxane synthase amino acid residues involved in heme-propionate binding (2000), Arch. Biochem. Biophys., 383, 119-127.
[Chen 2003] Chen, Z.; Wang, L.H.; Schelvis, J.P. Resonance Raman investigation of the interaction of thromboxane synthase with substrate analogues (2003), Biochemistry, 42, 2542-2551.
[Hsu 1999] Hsu, P.Y.; Tsai, A.L.; Kulmacz, R.J.; Wang, L.H. Expression, purification, and spectroscopic characterization of human thromboxane synthase (1999), J. Biol. Chem., 274, 762-769.
[Wang 2001] Wang, L.H.; Tsai, A.L.; Hsu, P.Y. Substrate binding is the rate-limiting step in thromboxane synthase catalysis (2001), J. Biol. Chem., 276, 14737-14743.
[Soyka 1999] Soyka, R.; Guth, B.D.; Weisenberger, H.M.; Luger, P.; Muller, T.H. Guanidine derivatives as combined thromboxane A2 receptor antagonists and synthase inhibitors (1999), J. Med. Chem., 42, 1235-1249.
[Jacobs 2000] Jacobs, C.; Frotscher, M.; Dannhardt, G.; Hartmann, R.W. 1-Imidazolyl(alkyl)-substituted di- and tetrahydroquinolines and analogues: syntheses and evaluation of dual inhibitors of thromboxane A(2) synthase and aromatase (2000), J. Med. Chem., 43, 1841-1851.
[Dogne 2001] Dogne, J.M.; Wouters, J.; Rolin, S.; Michaux, C.; Pochet, L.; Durant, F.; Delarge, J.; Masereel, B. Design, synthesis and biological evaluation of a sulfonylcyanoguanidine as thromboxane A2 receptor antagonist and thromboxane synthase inhibitor (2001), J. Pharm. Pharmacol., 53, 669-680.
[Villalobos 2003] Villalobos, M.A.; De La Cruz, J.P.; Escalante, R.; Arrebola, M.M.; Guerrero, A.; Sanchez de la Cuesta, F. Effects of camonagrel, a selective inhibitor of platelet thromboxane synthase, on the platelet-subendothelium interaction (2003), Pharmacology, 69, 44-50.
[Nie 2004] Nie, D.; Che, M.; Zacharek, A.; Qiao, Y.; Li, L.; Li, X.; Lamberti, M.; Tang, K.; Cai, Y.; Guo, Y.; Grignon, D.; Honn, K.V. Differential expression of thromboxane synthase in prostate carcinoma: role in tumor cell motility (2004), Am. J. Pathol., 164, 429-439.
[Moussa 2005] Moussa, O.; Yordy, J.S.; Abol-Enein, H.; Sinha, D.; Bissada, N.K.; Halushka, P.V.; Ghoneim, M.A.; Watson, D.K. Prognostic and functional significance of thromboxane synthase gene overexpression in invasive bladder cancer (2005), Cancer Res., 65, 11581-11587.
[Stachowska 2004] Stachowska, E.; Dolegowska, B.; Olszewska, M.; Gutowska, I.; Chlubek, D. Isomers of trans fatty acids modify the activity of platelet 12-P lipoxygenase and cyclooxygenase/thromboxane synthase (2004), Nutrition, 20, 570-571.
[Yeh 2007] Yeh, H.C.; Tsai, A.L.; Wang, L.H. Reaction mechanisms of 15-hydroperoxyeicosatetraenoic acid catalyzed by human prostacyclin and thromboxane synthases (2007), Arch. Biochem. Biophys., 461, 159-168.
[Sakai 2006] Sakai, H.; Suzuki, T.; Takahashi, Y.; Ukai, M.; Tauchi, K.; Fujii, T.; Horikawa, N.; Minamimura, T.; Tabuchi, Y.; Morii, M.; Tsukada, K.; Takeguchi, N. Upregulation of thromboxane synthase in human colorectal carcinoma and the cancer cell proliferation by thromboxane A2 (2006), FEBS Lett., 580, 3368-3374.
[Cailleteau 2008] Cailleteau, C.; Liagre, B.; Battu, S.; Jayat-Vignoles, C.; Beneytout, J.L. Increased cyclooxygenase-2 and thromboxane synthase expression is implicated in diosgenin-induced megakaryocytic differentiation in human erythroleukemia cells (2008), Anal. Biochem., 380, 26-34.
[Cheng 2008] Cheng, F.C.; Feng, J.J.; Chen, K.H.; Imanishi, H.; Fujishima, M.; Takekoshi, H.; Naoki, Y.; Shimoda, M. Chlorella powder inhibits the activities of peptidase cathepsin S, PLA2, cyclooxygenase-2, thromboxane synthase, tyrosine phosphatases, tumor necrosis factor-alpha converting enzyme, calpain and kinases (2008), Int. J. Food Sci. Nutr., 60 Suppl 1, 89-98.
[Genevieve 2008] Genevieve, D.; Proulle, V.; Isidor, B.; Bellais, S.; Serre, V.; Djouadi, F.; Picard, C.; Vignon-Savoye, C.; Bader-Meunier, B.; Blanche, S.; de Vernejoul, M.C.; Legeai-Mallet, L.; Fischer, A.M.; Le Merrer, M.; Dreyfus, M.; Gaussem, P.; Munnich, A.; Cormier-Daire, V. Thromboxane synthase mutations in an increased bone density disorder (Ghosal syndrome) (2008), Nat. Genet., 40, 284-286.
[Vila 2010] Vila, L.; Martinez-Perez, A.; Camacho, M.; Buil, A.; Alcolea, S.; Pujol-Moix, N.; Soler, M.; Anton, R.; Souto, J.C.; Fontcuberta, J.; Soria, J.M. Heritability of thromboxane A2 and prostaglandin E2 biosynthetic machinery in a Spanish population (2010), Arterioscler. Thromb. Vasc. Biol., 30, 128-134.
[Cathcart 2010] Cathcart, M.C.; Reynolds, J.V.; OByrne, K.J.; Pidgeon, G.P. The role of prostacyclin synthase and thromboxane synthase signaling in the development and progression of cancer (2010), Biochim. Biophys. Acta, 1805, 153-166.
[Park 2009] Park, S.A.; Park, B.L.; Park, J.H.; Lee, T.K.; Sung, K.B.; Lee, Y.K.; Chang, H.S.; Park, C.S.; Shin, H.D. Association of polymorphisms in thromboxane A2 receptor and thromboxane A synthase 1 with cerebral infarction in a Korean population (2009), BMB Rep., 42, 200-205.
[Leung 2009] Leung, K.C.; Hsin, M.K.; Chan, J.S.; Yip, J.H.; Li, M.; Leung, B.C.; Mok, T.S.; Warner, T.D.; Underwood, M.J.; Chen, G.G. Inhibition of thromboxane synthase induces lung cancer cell death via increasing the nuclear p27 (2009), Exp. Cell Res., 315, 2974-2981.
[Gabrielsen 2010] Gabrielsen, A.; Qiu, H.; Baeck, M.; Hamberg, M.; Hemdahl, A.L.; Agardh, H.; Folkersen, L.; Swedenborg, J.; Hedin, U.; Paulsson-Berne, G.; Haeggstroem, J.Z.; Hansson, G.K. Thromboxane synthase expression and thromboxane A2 production in the atherosclerotic lesion (2010), J. Mol. Med., 88, 795-806.
[Schauff 2009] Schauff, A.; Kim, E.; Leppert, J.; Nadrowitz, R.; Wuestenberg, R.; Brockmann, M.; Giese, A. Inhibition of invasion-associated thromboxane synthase sensitizes experimental gliomas to gamma-radiation (2009), J. Neurooncol., 91, 241-249.
[Schmidt 2010] Schmidt, N.O.; Ziu, M.; Cargioli, T.; Westphal, M.; Giese, A.; Black, P.M.; Carroll, R.S. Inhibition of thromboxane synthase activity improves glioblastoma response to alkylation chemotherapy (2010), Transl. Oncol., 3, 43-49.
[Muzaffar 2011] Muzaffar, S.; Shukla, N.; Massey, Y.; Angelini, G.D.; Jeremy, J.Y. NADPH oxidase 1 mediates upregulation of thromboxane A2 synthase in human vascular smooth muscle cells: inhibition with iloprost (2011), Eur. J. Pharmacol., 658, 187-192.
[Chao 2013] Chao, W.C.; Lu, J.F.; Wang, J.S.; Yang, H.C.; Pan, T.A.; Chou, S.C.; Wang, L.H.; Chou, P.T. Probing ligand binding to thromboxane synthase (2013), Biochemistry, 52, 1113-1121.
[Das 2014] Das, A.; Varma, S.S.; Mularczyk, C.; Meling, D.D. Functional investigations of thromboxane synthase (CYP5A1) in lipid bilayers of nanodiscs (2014), ChemBioChem, 15, 892-899.
[Cathcart 2011] Cathcart, M.C.; Gately, K.; Cummins, R.; Kay, E.; OByrne, K.J.; Pidgeon, G.P. Examination of thromboxane synthase as a prognostic factor and therapeutic target in non-small cell lung cancer (2011), Mol. Cancer, 10, 25.
[Sathler 2014] Sathler, P.; Santana, M.; Lourenço, A.; Rodrigues, C.; Abreu, P.; Cabral, L.; Castro, H. Human thromboxane synthase Comparative modeling and docking evaluation with the competitive inhibitors dazoxiben and ozagrel (2014), J. Enzyme Inhib. Med. Chem., 29, 527-531 .